# 6-Pyruvoyltetrahydropterin
KEGG compound C03684
Also called: 6-(1,2-Dioxopropyl)-5,6,7,8-tetrahydropterin; 6-Pyruvoyl-5,6,7,8-tetrahydropterin

Properties
- Formula: C9H11N5O3
- Exact mass: 237.0862
- Mol weight: 237.22

Reactions
- Pyrimidodiazepine + Glutathione disulfide + H2O <=> 6-Pyruvoyltetrahydropterin + 2 Glutathione (R03984, EC 1.5.4.1)
- 6-Lactoyl-5,6,7,8-tetrahydropterin + NADP+ <=> 6-Pyruvoyltetrahydropterin + NADPH + H+ (R04285, EC 1.1.1.184, 1.1.1.21)
- 7,8-Dihydroneopterin 3'-triphosphate <=> 6-Pyruvoyltetrahydropterin + Triphosphate (R04286, EC 4.2.3.12)
- Tetrahydrobiopterin + 2 NADP+ <=> 6-Pyruvoyltetrahydropterin + 2 NADPH + 2 H+ (R08208, EC 1.1.1.153)
- L-threo-Tetrahydrobiopterin + 2 NADP+ <=> 6-Pyruvoyltetrahydropterin + 2 NADPH + 2 H+ (R09990, EC 1.1.1.325)
- 6-(1'-Hydroxy-2'-oxopropyl)-tetrahydropterin + NADP+ <=> 6-Pyruvoyltetrahydropterin + NADPH + H+ (R11763, EC 1.1.1.153, 1.1.1.213)

Pathways
- Folate biosynthesis (map00790)
- Metabolic pathways (map01100)
- Biosynthesis of cofactors (map01240)

Modules
- Tetrahydrobiopterin biosynthesis, GTP => BH4 (M00842)
- L-threo-Tetrahydrobiopterin biosynthesis, GTP => L-threo-BH4 (M00843)

Cross-references
- PubChem: 6459
- ChEBI: 17804
- J-GLOBAL: J413.614D
